Nicergoline
organism not stated, Comparative Toxicogenomics Database, MeSH D009530

Effects on cell and tissue processes:
- Nicergoline inhibits the reaction [Cyclic GMP results in decreased positive regulation of cyclic-nucleotide phosphodiesterase activity] (PMID 3036157)
- Nicergoline results in decreased positive regulation of cyclic-nucleotide phosphodiesterase activity (PMID 3036157)
- Nicergoline affects regulation of blood pressure, in Blood Vessels (PMID 44197)
- Nicergoline affects regulation of heart rate, in Heart (PMID 44197)
